Pathway figure: Ethyl acetate extract of Wenxia Changfu Formula inhibits the carcinogenesis of lung adenocarcinoma by regulating PI3K-AKT signaling pathway
Paper: The ethyl acetate extract of Wenxia Changfu Formula inhibits the carcinogenesis of lung adenocarcinoma by regulating PI3K-AKT signaling pathway. Lei Wang, et al. Sci Rep. 2023;13:4715. PMC10033682, F12
Automatic matches of the figure's words to Homo sapiens gene names (unchecked): PIK3CA, PIK3CB, PIK3CD, PIK3CG, PIK3R3, PIK3R4, PIK3R5, PIK3R6, PIK3R1, PIK3R2, AKT1, AKT2, AKT3, BCL2, MMP3

Caption: The sketch of the PI3K-Akt signaling pathway.
